Mevalonic Acid
Oryctolagus cuniculus, Comparative Toxicogenomics Database, MeSH D008798

Interactions in context:
- Mevalonic Acid inhibits the reaction [Simvastatin inhibits the reaction [Cholesterol, Dietary results in increased expression of EDN1 mRNA alternative form]] (PMID 15486036)
- Mevalonic Acid inhibits the reaction [Simvastatin inhibits the reaction [Cholesterol, Dietary results in increased expression of EDN1 protein]] (PMID 15486036)
- Mevalonic Acid inhibits the reaction [Simvastatin results in increased expression of NOS1 mRNA] (PMID 18441251)
